MNXR185801: reaction in the MetaNetX namespace

Reaction: a reduced two electron carrier + urolithin M5 = urolithin M6 + Acceptor + H2O
Not balanced or not checked.
Compounds:
- a reduced two electron carrier (MNXM36; metacycM:Donor-H2), H4*, charge 0, SMILES [H][*]([H])([H])[H]
- urolithin M5 (MNXM818758; metacycM:CPD-20716), C13H8O7, charge 0, SMILES O=C1OC2=C(C=CC(O)=C2O)C2=C(O)C(O)=C(O)C=C12
- urolithin M6 (MNXM818757; metacycM:CPD-20713), C13H8O6, charge 0, SMILES O=C1OC2=CC(O)=CC=C2C2=C(O)C(O)=C(O)C=C12
- Acceptor (MNXM8975; keggC:C00028)
- H2O (WATER; mnx:WATER), H2O, charge 0, SMILES [H]O[H]

The same reaction in each source database:
- MetaCyc RXN-19214: urolithin M5 + a reduced two electron carrier => urolithin M6 + H2O + an oxidized electron carrier
- ModelSEED rxn44572: Donor-H2 + urolithin M5 = H2O + Acceptor + 3,8,9,10-tetrahydroxy-urolithin
